C1x-C2x:*-*:C1z+C5x-C2y+C5x; C1z-C2y:O1a-*:C1b+C1x+C1y-C1b+C2x+C1y
KEGG reaction class RC03398 (atom-type changes at the reaction centre, the different atoms and the matched atoms)

## Substrate-product pairs
- 5-epi-Valiolone / Valienone
- 2-Amino-5-epi-valiolone / 2-Aminovalienone

## Reactions
- 5-epi-Valiolone <=> Valienone + H2O (R11233)
- 2-Amino-5-epi-valiolone <=> 2-Aminovalienone (R11252)

## Pathways
- Acarbose and validamycin biosynthesis (rn00525)
- Metabolic pathways (rn01100)
- Biosynthesis of secondary metabolites (rn01110)

## Orthologs
- 5-epi-valiolone dehydratase [EC:4.2.1.-] (K20432)
